Organism: Homo sapiens

Regulation collected from pathway and interaction resources:
- Signalling regulators without a cited paper, each acts on [this gene product]: MTOR [PhosphoSite, iPTMnet]
- Signalling regulators without a cited paper, each activates [this gene product]: PDPK1 [Wang]

Intercellular roles and location: intracellular, receptor, transmembrane

Target: BRD9
Identifier: Q9H8M2
Protein name: Bromodomain-containing protein 9